15beta-Hydroxyprogesterone (cpd20973) in ModelSEED biochemistry

formula C21H30O3, charge 0, mass 330.0; SMILES CC(=O)[C@H]1C[C@@H](O)[C@H]2[C@@H]3CC=C4CC(=O)CC[C@]4(C)[C@H]3CC[C@@]21C; InChIKey RPMLFWFVTZLLSP-XCEZYFHXSA-N

Synonyms: 15-beta-hydroxyprogesterone; 15-hydroxy-pregn-4-ene-3,20-dione; 15beta-Hydroxypregn-4-ene-3,20-dione; 15beta-hydroxypregn-4-ene-3,20-dione

KEGG C19726; MetaCyc CPD-12197; ChEBI 59418

Formed in:
- O2 + 2 H+ + Progesterone + Reducedferredoxin <=> H2O + Oxidizedferredoxin + 15beta-Hydroxyprogesterone (rxn16430, EC 1.14.15.8)
- O2 + Progesterone + FERREDOXIN-MONOMER <=> H2O + 15beta-Hydroxyprogesterone + OX-FERREDOXIN (rxn21568, EC 1.14.15.8)
- O2 + 2 H+ + Progesterone + 2 Reduced-2Fe-2S-Ferredoxins <=> H2O + 15beta-Hydroxyprogesterone + 2 Oxidized-2Fe-2S-Ferredoxins (rxn47296, EC 1.14.15.8)
- O2 + 2 H+ + Progesterone + reduced 2[4Fe-4S]-[ferredoxin] <=> H2O + 15beta-Hydroxyprogesterone + oxidized 2[4Fe-4S]-[ferredoxin] (rxn49786)